Organism: Bdellovibrio bacteriovorus (strain ATCC 15356 / DSM 50701 / NCIMB 9529 / HD100)

Sub-pathway: GMP from XMP (L-Gln route)
Step 1 of 1: GMP synthase [glutamine-hydrolyzing], gene guaA (Bd2080), UniProt Q6MLD2, EC 6.3.5.2
  XMP + L-glutamine + ATP + H2O = GMP + L-glutamate + AMP + diphosphate + 2 H(+) [RHEA:11680]
  Function: Catalyzes the synthesis of GMP from XMP.
  Evidence for the pathway: by sequence model

Pathway: GMP biosynthesis (purine metabolism) in Bdellovibrio bacteriovorus (strain ATCC 15356 / DSM 50701 / NCIMB 9529 / HD100).
